SEED subsystem: CBSS-280355.3.peg.2835

Functional roles, each with the reactions it catalyses.

Methylglyoxal synthase (EC 4.2.3.3)
  Glycerone-phosphate => Phosphate + 2-Oxopropanal (rxn00748)
Biotin-protein ligase (EC 6.3.4.15)
  PPi + Biotinyl-5-AMP => ATP + H+ + BIOT (rxn00792)
  ATP + H2CO3 + Holo-[carboxylase] <=> ADP + Phosphate + H+ + Carboxybiotin-carboxyl-carrier protein (rxn06672)
3-methyl-2-oxobutanoate hydroxymethyltransferase (EC 2.1.2.11)
  H2O + 3-Methyl-2-oxobutanoate + 5-10-Methylenetetrahydrofolate <=> Tetrahydrofolate + 2-Dehydropantoate (rxn00912)
Pantoate--beta-alanine ligase (EC 6.3.2.1)
  ATP + beta-Alanine + Pantoate <=> PPi + AMP + H+ + PAN (rxn01791)
Dihydrodipicolinate reductase (EC 1.3.1.26)
  NAD + tetrahydrodipicolinate <=> NADH + H+ + Dihydrodipicolinate (rxn02928)
  NADP + tetrahydrodipicolinate <=> NADPH + H+ + Dihydrodipicolinate (rxn02929)
Biotin operon repressor
  ATP + H2CO3 + Holo-[carboxylase] <=> ADP + Phosphate + H+ + Carboxybiotin-carboxyl-carrier protein (rxn06672)

Class: Clustering-based subsystems > Clustering-based subsystems